tetracosanoyl-CoA + acetyl-CoA = 3-oxohexacosanoyl-CoA + CoA
Rhea reaction RHEA:78639

Participants:
- tetracosanoyl-CoA [tetracosanoyl-CoA(4−)]: CHEBI:65052; formula C45H78N7O17P3S, charge -4; SMILES CCCCCCCCCCCCCCCCCCCCCCCC(=O)SCCNC(=O)CCNC(=O)[C@H](O)C(C)(C)COP(=O)([O-])OP(=O)([O-])OC[C@H]1O[C@@H](n2cnc3c(N)ncnc32)[C@H](O)[C@@H]1OP(=O)([O-])[O-]
- acetyl-CoA [acetyl-CoA(4−)]: CHEBI:57288; formula C23H34N7O17P3S, charge -4; SMILES CC(=O)SCCNC(=O)CCNC(=O)[C@H](O)C(C)(C)COP(=O)([O-])OP(=O)([O-])OC[C@H]1O[C@@H](n2cnc3c(N)ncnc32)[C@H](O)[C@@H]1OP(=O)([O-])[O-]
- 3-oxohexacosanoyl-CoA [3-oxohexacosanoyl-CoA(4−)]: CHEBI:73980; formula C47H80N7O18P3S, charge -4; SMILES CCCCCCCCCCCCCCCCCCCCCCCC(=O)CC(=O)SCCNC(=O)CCNC(=O)[C@H](O)C(C)(C)COP(=O)([O-])OP(=O)([O-])OC[C@H]1O[C@@H](n2cnc3c(N)ncnc32)[C@H](O)[C@@H]1OP(=O)([O-])[O-]
- CoA [coenzyme A(4−)]: CHEBI:57287; formula C21H32N7O16P3S, charge -4; SMILES CC(C)(COP(=O)([O-])OP(=O)([O-])OC[C@H]1O[C@@H](n2cnc3c(N)ncnc32)[C@H](O)[C@@H]1OP(=O)([O-])[O-])[C@@H](O)C(=O)NCCC(=O)NCCS
Reaction SMILES (left to right): CCCCCCCCCCCCCCCCCCCCCCCC(=O)SCCNC(=O)CCNC(=O)[C@H](O)C(C)(C)COP(=O)([O-])OP(=O)([O-])OC[C@H]1O[C@@H](N2C=NC3=C2N=CN=C3N)[C@H](O)[C@@H]1OP(=O)([O-])[O-].CC(=O)SCCNC(=O)CCNC(=O)[C@H](O)C(C)(C)COP(=O)([O-])OP(=O)([O-])OC[C@H]1O[C@@H](N2C=NC3=C2N=CN=C3N)[C@H](O)[C@@H]1OP(=O)([O-])[O-]>>CCCCCCCCCCCCCCCCCCCCCCCC(=O)CC(=O)SCCNC(=O)CCNC(=O)[C@H](O)C(C)(C)COP(=O)([O-])OP(=O)([O-])OC[C@H]1O[C@@H](N2C=NC3=C2N=CN=C3N)[C@H](O)[C@@H]1OP(=O)([O-])[O-].CC(C)(COP(=O)([O-])OP(=O)([O-])OC[C@H]1O[C@@H](N2C=NC3=C2N=CN=C3N)[C@H](O)[C@@H]1OP(=O)([O-])[O-])[C@@H](O)C(=O)NCCC(=O)NCCS
Status: approved, chemically balanced.
Gene Ontology function: GO:0003988 acetyl-CoA C-acyltransferase activity
Cross-references: Reactome R-HSA-390250.4
Specific form of: a very long-chain fatty acyl-CoA + acetyl-CoA = a very-long-chain 3-oxoacyl-CoA + CoA (RHEA:78895)

Enzymes curated in Swiss-Prot (5 proteins, 3 organisms):
- Homo sapiens (Human): ACAA1, 3-ketoacyl-CoA thiolase, peroxisomal (P09110; physiological direction right-to-left; curator inference; PMID:11734571)
- Mus musculus (Mouse): Acaa1b, 3-ketoacyl-CoA thiolase B, peroxisomal (Q8VCH0; physiological direction right-to-left; by similarity); Acaa1a, 3-ketoacyl-CoA thiolase A, peroxisomal (Q921H8; physiological direction right-to-left; by similarity)
- Rattus norvegicus (Rat): Acaa1b, 3-ketoacyl-CoA thiolase B, peroxisomal (P07871; physiological direction right-to-left; by similarity); Acaa1a, 3-ketoacyl-CoA thiolase A, peroxisomal (P21775; physiological direction right-to-left; by similarity)
